Data on one enzyme class from the literature (BRENDA) (part 16 of 17)
Reaction: diphosphate + H2O = 2 phosphate

Cloning (continued):
- expression of wild-type and mutant enzymes in Escherichia coli strain BL21(DE3); Streptococcus gordonii [Ilias 2011]
- family I and family II isozymes, phylogenetic analysis, family II PPase is laterally transferred to the Vibrionales ancestor and partially degenerated due to functional redundancy, but nevertheless remains fixed as an adjunct to the family I enzyme, overexpression of PPase1 and PPase2 in Escherichia coli; Vibrio cholerae serotype O1 [Salminen 2006]
- gene AT727_13205, recombinant expression of wild-type and mutant enzymes in Escherichia coli strain BL21; Desulfitobacterium hafniense [Anashkin 2019]
- gene Hp0620, structure-based phylogenetic tree of diphosphatases, expression of His-tagged enzyme in Escherichia coli strain B834(DE3) resulting in a selenomethionine-enzyme; Helicobacter pylori [Wu 2005]
- gene ipp, sequence comparisons and phylogenetic analysis, recombinant expression of N-terminally His6-tagged enzyme in Haloferax volcanii strain H26-pJAM2920; Haloferax volcanii [McMillan 2016]
- gene IPP1, recombinant expression in Arabidopsis thaliana fugu5 mutant guard cells; Saccharomyces cerevisiae [Asaoka 2019]
- gene OVP1, transformation into rice calli, driven by the maize ubiquitin promoter, with both GUS gene and hygromycin-resistance gene as selection markers by an Agrobacterium-mediated transformation approach; Oryza sativa [Zhang 2011]
- gene ppa, DNA and amino acid sequence determination and analysis, phylogenetic analysis, functional complmentation of a slow-growing Escherichia coli JP5 mutant strain containing a very low level of soluble inorganic pyrophosphatase activity; Anabaena sp. [Gomez-Garcia 2007]
- gene ppa, DNA and amino acid sequence determination and analysis, phylogenetic analysis, functional complmentation of a slow-growing Escherichia coli JP5 mutant strain containing a very low level of soluble inorganic pyrophosphatase activity, expression in Escherichia coli strain XL1-blue; Synechocystis sp. [Gomez-Garcia 2007]
- gene ppa, DNA and amino acid sequence determination and analysis,phylogenetic analysis, functional complmentation of a slow-growing Escherichia coli JP5 mutant strain containing a very low level of soluble inorganic pyrophosphatase activity; Pseudanabaena sp. [Gomez-Garcia 2007]
- gene ppa, expression in rosette source leaf cytosol of Arabidopsis thaliana; Escherichia coli [Lee 2005]
- gene ppa, phylogenetic analysis, functional complmentation of a slow-growing Escherichia coli JP5 mutant strain containing a very low level of soluble inorganic pyrophosphatase activity; Blastochloris viridis [Gomez-Garcia 2007]
- gene ppa, recombinant expression of the His-tagged enzyme in Escherichia coli strain Rosetta-Gami B (DE3)pLysS; Rhipicephalus microplus [Cruz 2018]
- gene ppa1, isozyme PPase 1, DNA and amino acid sequence determination and analysis, subcloning in Escherichia coli; Arabidopsis thaliana [Gomez-Garcia 2006]
- gene PPA1, isozyme PPase1, DNA and amino acid sequence determination and anaylsis; Homo sapiens [Curbo 2006]
- gene ppa1, isozyme sPPase-I, DNA and amino acid sequence determination and analysis, phylogenetic analysis; Chlamydomonas reinhardtii [Gomez-Garcia 2006]
- gene PPA2, isozyme PPase2, DNA and amino acid sequence determination and anaylsis, localization on chromosome 4q25, expression of a GFP-atgged PPase2 fragment in HeLa cells; Homo sapiens [Curbo 2006]
- gene ppa2, isozyme sPPase-II, DNA and amino acid sequence determination and analysis, phylogenetic analysis; Chlamydomonas reinhardtii [Gomez-Garcia 2006]
- gene pyp-1, DNA and amino acid sequence determination and analysis, genomic organization, expression in transformed adult progeny worms using the promoterless GFP vector, pPD95.75 vector; Caenorhabditis elegans [Ko 2007]
- gene TcasGA2_TC004566, real-time PCR expression analysis; Tribolium castaneum [Mirra 2019]
- gene ThPP1, DNA and amino acid sequence determination and analysis, sequence comparisons and phylogenetic analysis, recombinant expression in Oryza sativa subsp. japonica cv. Kitaake shoot and root using the transfection method via Agrobacterium tumefaciens strain GV3101, stable integration of the ThPP1 gene in the transgenic rice genome, construction of a ThPP1::16318hGFP protein expression vector and expression in in onion epidermal cells, quantitative RT-PCR expression analysis; Eutrema halophilum [He 2017]
- gene VPP, DNA from leaves, DNA and amino acid sequence analysis and transcriptional profiling; Vitis vinifera [Venter 2006]
- gene vpp2, DNA from leaves, DNA and amino acid sequence analysis and transcriptional profiling; Vitis vinifera [Venter 2006]
- gene VVPP1, DNA from leaves, DNA and amino acid sequence analysis and transcriptional profiling; Vitis vinifera [Venter 2006]
- genes MdVHP1 and MdVHP2, phylogenetic analysis, overexpression of MdVHP1 in Solanum lycopersicum cv. Tianjinbaiguo and in Malus domesticus callus tissue, both using the Agrobacterium tumefaciens strain LBA4404 transfection method; Malus domestica [Dong 2011]
- heterologous expression in Saccharomyces cerevisiae; Thermotoga maritima [Perez-Castineira 2001]
- MdPPa is transiently expressed in Malus domestica cv. Ralls Janet pollen as GFP fusion protein driven by the tomato pollen-specific promoter Lat52, the MdPPa-GFP constructis transformed into pollen by particle bombardment. Recombinant transient expression of coding sequences (CDSs) of MdPPa and S1-, S2-, S3- and S9-RNase from pEZS-NL vector driven by CaMV 35S promoter in Zea mays protoplasts. Recombinant coexpression of MBP-tagged S1, S2, S3, S9-RNase and His6-tagged A14 in Escherichia coli; Malus domestica [Li 2018]
- overexpression of soluble wild-type and mutant enzymes in Escherichia coli strain BL21(DE3); Streptococcus gordonii [Ilias 2006]
- phylogenetic analysis, expression of His-tagged wild-type and mutant enzymes in Escherichia coli strain BL21 (DE3); Bacteroides thetaiotaomicron [Huang 2011]
- quantitative RT-PCR expression analysis, recombinant expression of His6-tagged enzyme in Escherichia coli strain BL21; Toxoplasma gondii [Jamwal 2017]
- quantitative RT-PCR expression analysis, recombinant expression of MBP-His6-tagged wild-type and mutant enzymes in Escherichia coli strain BL21; Plasmodium falciparum [Jamwal 2017]
- quantitative tissue-specific expression analysis; Rattus norvegicus [Panda 2007a]
- recombinant expression of His-tagged wild-type and mutant enzymes in Escherichia coli; Arabidopsis thaliana, Medicago truncatula, Mycobacterium tuberculosis [Grzechowiak 2019, Pratt 2015]
- recombinant expression of N-terminally His10-tagged enzyme in Escherichia coli strain BL21(DE3); Escherichia coli, Mycobacterium tuberculosis [Pang 2016]
- subcloning in Escherichia coli strain XL1-blue, expression of wild-type and mutant enzymes in enzyme-deficient Saccharomyces cerevisiae strain BJ268; Vigna radiata [Van 2005]

Purification:
- ammonium sulfate precipitation and anion exchange column chromatography; Shewanella sp. [Ginting 2014a]
- ammonium sulfate precipitation and Hi-Trap Q column chromatography; Shewanella sp. [Ginting 2014b]
- DEAE-Sepharose column chromatography; Vibrio cholerae serotype O1 [Rodina 2009]
- native enzyme; Anabaena sp. [Gomez-Garcia 2007]
- native enzyme from germinated seeds by acetone precipitation, gel ifltration, and anion exchange chromatography, 51.7fold; Gossypium hirsutum [Beknazarov 2006]
- native enzyme from muscles, 114.5fold by ammonium sulfate fractionation, dialysis, ion exchange chromatography, and gel filtration to homogeneity; Hypophthalmichthys nobilis [Gao 2008]
- native enzyme from seedlings 30fold by acetone precipitation, gel filtration, and anion exchange chromatography; Gossypium hirsutum [Beknazarov 2007]
- native enzyme, and recombinant enzyme from Escherichia coli strain XL1-blue; Synechocystis sp. [Gomez-Garcia 2007]
- native isozyme sPPase-I by streptomycin and ammonium sulfate fractionation, dialysis, anion exchange and hydrophobic interaction chromatography, followed by hydroxylapatite chromatography and gel filtration; Chlamydomonas reinhardtii [Gomez-Garcia 2006]
- native isozyme sPPase-II by streptomycin and ammonium sulfate fractionation, dialysis, anion exchange and hydrophobic interaction chromatography, followed by hydroxylapatite chromatography and gel filtration; Chlamydomonas reinhardtii [Gomez-Garcia 2006]
- Ni-IMAC HisTrap column chromatography and S-200 gel filtration; Staphylococcus aureus [Gajadeera 2015]
- Ni-NTA column chromatography; Pyrococcus furiosus [Yan 2013]
- Ni2+-charged resin column chromatography and gel filtration; Arabidopsis thaliana [Grzechowiak 2013]
- nickel affinity column chromatography; Mycoplasma suis [Hoelzle 2010]
- partially; Schizophyllum commune, Rhodospirillum rubrum, Cereibacter sphaeroides, Rubrivivax gelatinosus, Rhodopseudomonas palustris, Rhodobacter capsulatus, Helicobacter pylori [Lathi 1983, Rao 1978, Klemme 1971, Oliva 2000]
- partially by vacuole membrane-enriched fraction preparation; Catharanthus roseus [Ohnishi 2006]
- Q Sepharose column chromatography and Sephadex S-200 gel filtration; Thermococcus thioreducens [Hughes 2012]
- recombinand His-tagged wild-type and mutant enzymes from Escherichia coli by nickel affinity chromatography, gel filtration, and ultrafiltration; Mycobacterium tuberculosis [Pratt 2015]
- recombinant enzyme from Escherichia coli; Pyrococcus horikoshii [Liu 2004a]
- recombinant enzyme from Escherichia coli BL21(DE3) by anion exchange chromatography and gel filtration; Moorella thermoacetica [Jaemsen 2007]
- recombinant enzyme from Escherichia coli by ion exchange chromatography and gel filtration; Pyrococcus horikoshii [Jeon 2005]
- recombinant enzyme from Escherichia coli strain BL21; Pyrococcus horikoshii [Liu 2004b]
- recombinant GST-tagged enzyme from Escherichia coli strain BL21 (DE3) by glutathione affinity chromatography, removal of the tag by thrombin; Streptococcus agalactiae [Rantanen 2006]
- recombinant GST-tagged isozymes from Escherichia coli by glutathione affinity chromatography, elution with ethylene glcol and Mg2+; Arabidopsis thaliana [Navarro-De la Sancha 2007]
- recombinant His-tagged enzyme by nickel affinity chromatography; Papaver rhoeas [de Graaf 2006]
- recombinant His-tagged enzyme from Escherichia coli by metal affinity chromatography to near homogeneity; Ascaris suum [Islam 2005]
- recombinant His-tagged enzyme from Escherichia coli strain BL21(DE3) by nickel affinity chromatography; Homo sapiens [Koike 2006]
- recombinant His-tagged enzyme from Escherichia coli strain Rosetta-Gami B (DE3)pLysS by nickel affinity chromatography; Rhipicephalus microplus [Cruz 2018]
- recombinant His-tagged enzyme from Escherichia coli to homogeneity by nickel affinity chromatography and gel filtration; Helicobacter pylori [Chao 2006]
- recombinant His-tagged liver enzyme from Escherichia coli; Rattus norvegicus [Panda 2007b]
- recombinant His-tagged selenomethionine-enzyme from Escherichia coli strain B834(DE3) by metal affinity and anion exchange chromatography, and gel filtration; Helicobacter pylori [Wu 2005]
- recombinant His-tagged wild-type and mutant enzymes from Escherichia coli by nickel affinity chromatography, dialysis, tag cleavage by TEV protease, followed by gel filtration and ultrafiltration; Arabidopsis thaliana, Medicago truncatula [Grzechowiak 2019]
- recombinant His-tagged wild-type and mutant enzymes from Escherichia coli strain BL21 (DE3) by anion exchange chromatography, hydrophobic interaction chromatography, and nickel affinity chromatography; Bacteroides thetaiotaomicron [Huang 2011]
- recombinant His10-tagged enzyme from Escherichia coli strain BL21(DE3) by nickel affinity chromatography, gel filtration, tag cleavage, and again gel filtration; Escherichia coli, Mycobacterium tuberculosis [Pang 2016]
- recombinant His6-tagged enzyme from Escherichia coli strain BL21 (DE3) by nickel affinity chromatography; Arabidopsis thaliana [May 2011]
- recombinant His6-tagged enzyme from Escherichia coli strain BL21 by nickel affinity chromatography, anion exchange chromatography, and gel filtration; Toxoplasma gondii [Jamwal 2017]
- recombinant MBP-His6-tagged wild-type and mutant enzymes from Escherichia coli strain BL21 by amylose affinity and nickel affinity chromatography, followed by TEV protease cleavage of both tags, dialysis, anion exchange chromatography, and ultrafiltration; Plasmodium falciparum [Jamwal 2017]
- recombinant MBP-tagged S1, S2, S3, S9-RNase and His6-tagged A14 from Escherichia coli and pulldown assay; Malus domestica [Li 2018]
- recombinant N-terminally His6-tagged enzyme 322fold from Haloferax volcanii strain H26-pJAM2920 to homogeneity by a nickel affinity chromatography, tag cleavage by thrombin, and gel filtration, followed by ultrafiltration; Haloferax volcanii [McMillan 2016]
- recombinant protein; Saccharomyces cerevisiae, Leishmania major, Aquifex aeolicus [Halonen 2002, Gomez-Garcia 2004, Hoe 2001]
- recombinant soluble wild-type and mutant enzymes from Escherichia coli strain BL21(DE3) by anion exchange and hydrophobic interaction chromatography; Streptococcus gordonii [Ilias 2006]
- recombinant wild-type and mutant enzymes from Escherichia coli strain BL21(DE3) by anion exchange and hydrophobic interaction chromatography; Streptococcus gordonii [Ilias 2011]
- Superdex 200 gel filtration; Thermus thermophilus [Mu 2009]
- Talon metal affinity chromatography; Thermococcus onnurineus [Lee 2009b]
- Talon metal affinity resin column chromatography and Superdex 200 gel filtration; Thermococcus onnurineus [Lee 2009a]

Renaturation:
- unfolding using guanidine-HCl suggests that the transition between a native tetrameric state and an unfolded state is completely reversible, and essentially independent of any additional factors such as divalent metal cation or dithiothreitol; Sulfolobus acidocaldarius [Wakagi 1992]

Application:
- molecular biology (cycle sequencing methods); Aquifex aeolicus [Hoe 2001]
- synthesis (HvPPA is useful for hydrolyzing diphosphate under conditions of reduced water activity that are a hurdle to current PPA-based technologies); Haloferax volcanii [McMillan 2016]
- synthesis (an N-acetylhexosamine 1-kinase from Bifidobacterium infantis (NahK_15697), a guanosine 5'-diphosphate (GDP)-mannose pyrophosphorylase from Pyrococcus furiosus (PFManC), and an Escherichia coli inorganic pyrophosphatase (EcPpA) are used efficiently for a one-pot three enzyme synthesis of GDP-mannose, GDP-glucose, their derivatives, and GDP-talose from simple monosaccharides and derivatives in preparative scale); Escherichia coli [Li 2013]
- synthesis (expression in Escherichia coli. Co-expression of tRNA-ARG, cognate for the rare codon AGA in Escherichia coli, improves yield); Sulfolobus sp. [Wakagi 1998]

Enzyme: EC 3.6.1.1: inorganic diphosphatase.
Names used:
- Helicobacter pylori is a family I PPase; Helicobacter pylori [Lee 2007]
- cf. EC 3.6.1.11; Rhipicephalus microplus [Cruz 2018]
- the enzyme is a member of the sPPase family I; Chlamydomonas reinhardtii [Gomez-Garcia 2006]
- acid PPase; Sulfolobus acidocaldarius [Amano 1993]
- AT727_13205; Desulfitobacterium hafniense [Anashkin 2019, Baykov 2017]
- AtPPA1; Arabidopsis thaliana [Grzechowiak 2019]
- AtPPsPase1; Arabidopsis thaliana [May 2011]
- BT2127; Bacteroides thetaiotaomicron [Huang 2011]
- CBS-PPase; Moorella thermoacetica, Clostridium perfringens, Desulfitobacterium hafniense [Jaemsen 2007, Baykov 2017]
- CBS-PPase1; Desulfitobacterium hafniense [Anashkin 2019]
- chloroplast inorganic pyrophosphatase 1; Arabidopsis thaliana [Gomez-Garcia 2006]
- class A type PPA; Haloferax volcanii [McMillan 2016]
- cobalt-dependent inorganic pyrophosphatase (UniProt); Clostridium perfringens [Baykov 2017]
- CPE2055; Clostridium perfringens [Baykov 2017]
- cytosolic PPase; Homo sapiens [Curbo 2006]
- D1C enzyme; Sulfolobus acidocaldarius [Amano 1993]
- dhPPase; Desulfitobacterium hafniense [Anashkin 2019, Anashkin 2016]
- E-PPase; Escherichia coli [Rodina 2007a, Rodina 2007b]
- EcPpA; Escherichia coli [Li 2013]
- EcPPiase; Escherichia coli [Pang 2016]
- ehPPase; Ethanoligenens harbinense [Anashkin 2016]
- family I inorganic pyrophosphatase; Pyrococcus horikoshii, Blastochloris viridis, Synechocystis sp., Anabaena sp., Pseudanabaena sp. [Jeon 2005, Gomez-Garcia 2007]
- family I PPase; Pyrococcus horikoshii, Vibrio cholerae serotype O1, Papaver rhoeas [Jeon 2005, Salminen 2006, Baykov 2017]
- family I pyrophosphatase; Rhipicephalus microplus [Cruz 2018]
- family II inorganic pyrophosphatase; Streptococcus agalactiae, Bacillus subtilis [Rantanen 2006, Rantanen 2007, Fabrichniy 2007]
- family II PPase; Vibrio cholerae serotype O1, Streptococcus gordonii, Moorella thermoacetica, Bacillus subtilis, Staphylococcus aureus, Clostridium perfringens, Desulfitobacterium hafniense, Streptococcus agalactiae [Salminen 2006, Ilias 2006, Jaemsen 2007, Fabrichniy 2007, Baykov 2017]
- H+-PPase; Catharanthus roseus, Trypanosoma cruzi, Arabidopsis thaliana [Ohnishi 2006, Drake 2010, Asaoka 2019]
- H+-pyrophosphatase; Vitis vinifera [Venter 2006]
- H+-translocating/vacuolar inorganic pyrophosphatase; Vitis vinifera [Venter 2006]
- Hpp1 protein (UniProt); Eutrema halophilum [He 2017]
- HVO_0729 (locus name); Haloferax volcanii [McMillan 2016]
- HvPPA; Haloferax volcanii [McMillan 2016]
- hyperthermophilic inorganic pyrophosphatase; Pyrococcus horikoshii [Liu 2004b]
- inorganic PPase; Toxoplasma gondii, Plasmodium falciparum [Jamwal 2017]
- inorganic pyrophosphatase; Pyrococcus horikoshii, Helicobacter pylori, Escherichia coli, Sulfolobus acidocaldarius, Gossypium hirsutum, Homo sapiens, Moorella thermoacetica, Saccharomyces cerevisiae, Rattus norvegicus, Caenorhabditis elegans, Papaver rhoeas, Arabidopsis thaliana, Trypanosoma cruzi, Vibrio cholerae serotype O1, Mycoplasma suis, Thermococcus onnurineus, Thermus thermophilus, Mycobacterium tuberculosis, Bacteroides thetaiotaomicron, Streptococcus gordonii, Phaseolus vulgaris, Thermococcus thioreducens, Mus musculus, Vigna radiata, Thermotoga maritima, Pyrococcus furiosus, Staphylococcus aureus, Shewanella sp., Haloferax volcanii, Desulfitobacterium hafniense, Tribolium castaneum, Medicago truncatula, Bacillus subtilis, Clostridium perfringens, Streptococcus agalactiae, Rhipicephalus microplus, Malus domestica, Eutrema halophilum, Toxoplasma gondii, Plasmodium falciparum [Liu 2004a, Wu 2005, Vainonen 2005, Liu 2004b, Schaefer 1996, Beknazarov 2007, Lee 2007, Koike 2006, Jaemsen 2007, Oksanen 2007, Rodina 2007a, Sitnik 2007, Rodina 2007b, Panda 2007a, Ko 2007, Panda 2007b, de Graaf 2006, Navarro-De la Sancha 2007, Chao 2006, Yang 2009, Drake 2010, Rodina 2009, Hoelzle 2010, Lee 2009a, Mu 2009]

References:
[Lathi 1983] Lathi, R.; Raudaskoski, M. Soluble inorganic pyrophosphatase from Schizophyllum commune (1983), Folia Microbiol. (Praha), 28, 371-378.
[Rao 1978] Rao, P.V.; Keister, D.L. Energy-liked reactions in photosynthetic bacteria. X. Solubilization of the membrane-bound energy-linked inorganic pyrophosphatase of Rhodospirillum rubrum (1978), Biochem. Biophys. Res. Commun., 84, 465-473.
[Klemme 1971] Klemme, J.H.; Klemme, B.; Gest, H. Catalytic properties and regulatory diversity of inorganic pyrophosphatases from photosynthetic bacteria (1971), J. Bacteriol., 108, 1122-1128.
[Oliva 2000] Oliva, G.; Romero, I.; Ayala, G.; Barrios-Jacobo, I.; Celis, H. Characterization of the inorganic pyrophosphatase from the pathogenic bacterium Heliobacter pylori (2000), Arch. Microbiol., 174, 104-110.
[Wakagi 1992] Wakagi, T.; Lee, C.H.; Oshima, T. An extemely stable inorganic pyrophosphatase purified from the cytosol of a thermoacidophilic archaebacterium, Sulfolobus acidcaldarius strain 7 (1992), Biochim. Biophys. Acta, 1120, 289-296.
[Halonen 2002] Halonen, P.; Baykov, A.A.; Goldman, A.; Lahti, R.; Cooperman, B.S. Single-turnover kinetics of Saccharomyces cerevisiae inorganic pyrophosphatase (2002), Biochemistry, 41, 12025-12031.
[Gomez-Garcia 2004] Gomez-Garcia, M.R.; Ruiz-Perez, L.M.; Gonzalez-Pacanowska, D.; Serrano, A. A novel calcium-dependent soluble inorganic pyrophosphatase from the trypanosomatid Leishmania major (2004), FEBS Lett., 560, 158-166.
[Hoe 2001] Hoe, H.S.; Kim, H.K.; Kwon, S.T. Expression in Escherichia coli of the thermostable inorganic pyrophosphatase from the Aquifex aeolicus and purification and characterization of the recombinant enzyme (2001), Protein Expr. Purif., 23, 242-248.
[Liu 2004a] Liu, B.; Li, X.; Gao, R.; Zhou, W.; Xie, G.; Bartlam, M.; Pang, H.; Feng, Y.; Rao, Z. Crystallization and preliminary X-ray analysis of inorganic pyrophosphatase from the hyperthermophilic archaeon Pyrococcus horikoshii OT3 (2004), Acta Crystallogr. Sect. D, 60, 577-579.
[Wu 2005] Wu, C.A.; Lokanath, N.K.; Kim, D.Y.; Park, H.J.; Hwang, H.Y.; Kim, S.T.; Suh, S.W.; Kim, K.K. Structure of inorganic pyrophosphatase from Helicobacter pylori (2005), Acta Crystallogr. Sect. D, D61, 1459-1464.
[Rantanen 2006] Rantanen, M.K.; Lehtioe, L.; Rajagopal, L.; Rubens, C.E.; Goldman, A. Crystallization and preliminary crystallographic analysis of two Streptococcus agalactiae proteins: the family II inorganic pyrophosphatase and the serine/threonine phosphatase (2006), Acta Crystallogr. Sect. F, 62, 891-894.
[Jeon 2005] Jeon, S.J.; Ishikawa, K. Characterization of the family I inorganic pyrophosphatase from Pyrococcus horikoshii OT3 (2005), Archaea, 1, 385-389.
[Gomez-Garcia 2006] Gomez-Garcia, M.R.; Losada, M.; Serrano, A. A novel subfamily of monomeric inorganic pyrophosphatases in photosynthetic eukaryotes (2006), Biochem. J., 395, 211-221.
[Vainonen 2005] Vainonen, J.P.; Vorobyeva, N.N.; Rodina, E.V.; Nazarova, T.I.; Kurilova, S.A.; Skoblov, J.S.; Avaeva, S.M. Metal-free PPi activates hydrolysis of MgPPi by an Escherichia coli inorganic pyrophosphatase (2005), Biochemistry (Moscow), 70, 69-78.
[Salminen 2006] Salminen, A.; Ilias, M.; Belogurov, G.A.; Baykov, A.A.; Lahti, R.; Young, T. Two soluble pyrophosphatases in Vibrio cholerae: transient redundancy or enduring cooperation? (2006), Biochemistry (Moscow), 71, 978-982.
[Van 2005] Van, R.C.; Pan, Y.J.; Hsu, S.H.; Huang, Y.T.; Hsiao, Y.Y.; Pan, R.L. Role of transmembrane segment 5 of the plant vacuolar H+-pyrophosphatase (2005), Biochim. Biophys. Acta, 1709, 84-94.
[Ilias 2006] Ilias, M.; Young, T.W. Streptococcus gordonii soluble inorganic pyrophosphatase: An important role for the interdomain region in enzyme activity (2006), Biochim. Biophys. Acta, 1764, 1299-1306.
[Liu 2004b] Liu, B.; Bartlam, M.; Gao, R.; Zhou, W.; Pang, H.; Liu, Y.; Feng, Y.; Rao, Z. Crystal structure of the hyperthermophilic inorganic pyrophosphatase from the archaeon Pyrococcus horikoshii (2004), Biophys. J., 86, 420-427.
[Curbo 2006] Curbo, S.; Lagier-Tourenne, C.; Carrozzo, R.; Palenzuela, L.; Lucioli, S.; Hirano, M.; Santorelli, F.; Arenas, J.; Karlsson, A.; Johansson, M. Human mitochondrial pyrophosphatase: cDNA cloning and analysis of the gene in patients with mtDNA depletion syndromes (2006), Genomics, 87, 410-416.
[Islam 2005] Islam, M.K.; Miyoshi, T.; Yamada, M.; Tsuji, N. Pyrophosphatase of the roundworm Ascaris suum plays an essential role in the worms molting and development (2005), Infect. Immun., 73, 1995-2004.
[Venter 2006] Venter, M.; Groenewald, J.H.; Botha, F.C. Sequence analysis and transcriptional profiling of two vacuolar H(+)-pyrophosphatase isoforms in Vitis vinifera (2006), J. Plant Res., 119, 469-478.
[Lee 2005] Lee, J.W.; Lee, D.S.; Bhoo, S.H.; Jeon, J.S.; Lee, Y.H.; Hahn, T.R. Transgenic Arabidopsis plants expressing Escherichia coli pyrophosphatase display both altered carbon partitioning in their source leaves and reduced photosynthetic activity (2005), Plant Cell Rep., 24, 374-382.
[Ohnishi 2006] Ohnishi, M.; Mimura, T.; Tsujimura, T.; Mitsuhashi, N.; Washitani-Nemoto, S.; Maeshima, M.; Martinoia, E. Inorganic phosphate uptake in intact vacuoles isolated from suspension-cultured cells of Catharanthus roseus (L.) G. Don under varying Pi status (2006), Planta, 225, 711-718.
[Schaefer 1996] Schaefer, T.; Boenisch, H.; Kardinahl, S.; Schmidt, C.; Schaefer, G. Three extremely thermostable proteins from Sulfolobuc and a reappraisal of the 'traffic rules' (1996), Biol. Chem., 377, 505-512.
[Wakagi 1998] Wakagi, T.; Oshima, T.; Imamura, H.; Matsuzawa, H. Cloning of the gene for inorganic pyrophosphatase from a thermoacidophilic archaeon, Sulfolobus sp. strain 7, and overproduction of the enzyme by coexpression of tRNA for arginine rare codon. (1998), Biosci. Biotechnol. Biochem., 62, 2408-2414.
[Rantanen 2007] Rantanen, M.K.; Lehtioe, L.; Rajagopal, L.; Rubens, C.E.; Goldman, A. Structure of the Streptococcus agalactiae family II inorganic pyrophosphatase at 2.80 A resolution (2007), Acta Crystallogr. Sect. D, 63, 738-743.
[Beknazarov 2007] Beknazarov, B.O.; Valikhanov, M.N. Properties of cotton inorganic pyrophosphatase (2007), Appl. Biochem. Microbiol., 43, 153-158.
[Lee 2007] Lee, M.J.; Huang, H.; Lin, W.; Yang, R.R.; Liu, C.L.; Huang, C.Y. Activation of Helicobacter pylori inorganic pyrophosphatase and the importance of Cys16 in thermostability, enzyme activation and quaternary structure (2007), Arch. Microbiol., 188, 473-482.
[Koike 2006] Koike, E.; Toda, S.; Yokoi, F.; Izuhara, K.; Koike, N.; Itoh, K.; Miyazaki, K.; Sugihara, H. Expression of new human inorganic pyrophosphatase in thyroid diseases: its intimate association with hyperthyroidism (2006), Biochem. Biophys. Res. Commun., 341, 691-696.
[Jaemsen 2007] Jaemsen, J.; Tuominen, H.; Salminen, A.; Belogurov, G.A.; Magretova, N.N.; Baykov, A.A.; Lahti, R. A CBS domain-containing pyrophosphatase of Moorella thermoacetica is regulated by adenine nucleotides (2007), Biochem. J., 408, 327-333.
[Oksanen 2007] Oksanen, E.; Ahonen, A.K.; Tuominen, H.; Tuominen, V.; Lahti, R.; Goldman, A.; Heikinheimo, P. A complete structural description of the catalytic cycle of yeast pyrophosphatase (2007), Biochemistry, 46, 1228-1239.
[Rodina 2007a] Rodina, E.V.; Vorobyeva, N.N.; Kurilova, S.A.; Sitnik, T.S.; Nazarova, T.I. ATP as effector of inorganic pyrophosphatase of Escherichia coli. The role of residue Lys112 in binding effectors (2007), Biochemistry (Moscow), 72, 100-108.
[Sitnik 2007] Sitnik, T.S.; Avaeva, S.M. Binding of substrate at the effector site of pyrophosphatase increases the rate of its hydrolysis at the active site (2007), Biochemistry (Moscow), 72, 68-76.
[Rodina 2007b] Rodina, E.V.; Vorobyeva, N.N.; Kurilova, S.A.; Belenikin, M.S.; Fedorova, N.V.; Nazarova, T.I. ATP as effector of inorganic pyrophosphatase of Escherichia coli. Identification of the binding site for ATP (2007), Biochemistry (Moscow), 72, 93-99.
[Panda 2007a] Panda, H.; Pandey, R.S.; Debata, P.R.; Supakar, P.C. Age-dependent differential expression and activity of rat liver cytosolic inorganic pyrophosphatase gene (2007), Biogerontology, 8, 517-525.
[Gomez-Garcia 2007] Gomez-Garcia, M.R.; Losada, M.; Serrano, A. Comparative biochemical and functional studies of family I soluble inorganic pyrophosphatases from photosynthetic bacteria (2007), FEBS J., 274, 3948-3959.
[Ko 2007] Ko, K.M.; Lee, W.; Yu, J.R.; Ahnn, J. PYP-1, inorganic pyrophosphatase, is required for larval development and intestinal function in C. elegans (2007), FEBS Lett., 581, 5445-5453.
[Panda 2007b] Panda, H.; Pandey, R.S.; Debata, P.R.; Supakar, P.C. Cloning, expression, and functional analysis of rat liver cytosolic inorganic pyrophosphatase gene and characterization of its functional promoter (2007), Gene Expr., 14, 13-22.
[Fabrichniy 2007] Fabrichniy, I.P.; Lehtioe, L.; Tammenkoski, M.; Zyryanov, A.B.; Oksanen, E.; Baykov, A.A.; Lahti, R.; Goldman, A. A trimetal site and substrate distortion in a family II inorganic pyrophosphatase (2007), J. Biol. Chem., 282, 1422-1431.
[Gao 2008] Gao, R.; Xue, C.; Yuan, L.; Zhang, J.; Li, Z.; Xue, Y.; Feng, H. Purification and characterization of pyrophosphatase from bighead carp (Aristichthys nobilis) (2008), Lebensm. Wiss. Technol., 41, 254-261.
[de Graaf 2006] de Graaf, B.H.; Rudd, J.J.; Wheeler, M.J.; Perry, R.M.; Bell, E.M.; Osman, K.; Franklin, F.C.; Franklin-Tong, V.E. Self-incompatibility in Papaver targets soluble inorganic pyrophosphatases in pollen (2006), Nature, 444, 490-493.
[Navarro-De la Sancha 2007] Navarro-De la Sancha, E.; Coello-Coutino, M.P.; Valencia-Turcotte, L.G.; Hernandez-Dominguez, E.E.; Trejo-Yepes, G.; Rodriguez-Sotres, R. Characterization of two soluble inorganic pyrophosphatases from Arabidopsis thaliana (2007), Plant Sci., 172, 796-807.
[Chao 2006] Chao, T.; Huang, H.; Tsai, J.; Huang, C.; Sun, Y. Kinetic and structural properties of inorganic pyrophosphatase from the pathogenic bacterium Helicobacter pylori (2006), Proteins, 65, 670-680.
[Beknazarov 2006] Beknazarov, B.O.; Valikhanov, M.N. Some characteristics of cotton pyrophosphatase activation by magnesium (2006), Russ. J. Plant Physiol., 53, 48-53.
[Yang 2009] Yang, L.; Liao, R.Z.; Yu, J.G.; Liu, R.Z. DFT study on the mechanism of Escherichia coli inorganic pyrophosphatase (2009), J. Phys. Chem. B, 113, 6505-6510.
[Drake 2010] Drake, R.; Serrano, A.; Perez-Castineira, J.R. N-Terminal chimaeras with signal sequences enhance the functional expression and alter the subcellular localization of heterologous membrane-bound inorganic pyrophosphatases in yeast (2010), Biochem. J., 426, 147-157.
[Rodina 2009] Rodina, E.V.; Samygina, V.R.; Vorobyeva, N.N.; Sitnik, T.S.; Kurilova, S.A.; Nazarova, T.I. Structural and kinetic features of family I inorganic pyrophosphatase from Vibrio cholerae (2009), Biochemistry (Moscow), 74, 734-742.
[Hoelzle 2010] Hoelzle, K.; Peter, S.; Sidler, M.; Kramer, M.M.; Wittenbrink, M.M.; Felder, K.M.; Hoelzle, L.E. Inorganic pyrophosphatase in uncultivable hemotrophic mycoplasmas: identification and properties of the enzyme from Mycoplasma suis (2010), BMC Microbiol., 10, 194.
[Lee 2009a] Lee, H.S.; Cho, Y.; Kim, Y.J.; Lho, T.O.; Cha, S.S.; Lee, J.H.; Kang, S.G. A novel inorganic pyrophosphatase in Thermococcus onnurineus NA1 (2009), FEMS Microbiol. Lett., 300, 68-74.
[Mu 2009] Mu, H.; Zhou, S.M.; Xia, Y.; Zou, H.; Meng, F.; Yan, Y.B. Inactivation and unfolding of the hyperthermophilic inorganic pyrophosphatase from Thermus thermophilus by sodium dodecyl sulfate (2009), Int. J. Mol. Sci., 10, 2849-2859.
[Lee 2009b] Lee, H.S.; Kim, Y.J.; Lee, J.H.; Kang, S.G. Identification and characterization of inorganic pyrophosphatase and PAP phosphatase from Thermococcus onnurineus NA1 (2009), J. Bacteriol., 191, 3415-3419.
[Huang 2011] Huang, H.; Patskovsky, Y.; Toro, R.; Farelli, J.D.; Pandya, C.; Almo, S.C.; Allen, K.N.; Dunaway-Mariano, D. Divergence of structure and function in the haloacid dehalogenase enzyme superfamily: Bacteroides thetaiotaomicron BT2127 is an inorganic pyrophosphatase (2011), Biochemistry, 50, 8937-8949.
[May 2011] May, A.; Berger, S.; Hertel, T.; Koeck, M. The Arabidopsis thaliana phosphate starvation responsive gene AtPPsPase1 encodes a novel type of inorganic pyrophosphatase (2011), Biochim. Biophys. Acta, 1810, 178-185.
[Amano 1993] Amano, T.; Wakagi, T.; Oshima, T. An ecto-enzyme from Sulfolobus acidocaldarius strain 7 which catalyzes hydrolysis of inorganic pyrophosphate, ATP, and ADP: purification and characterization (1993), J. Biochem., 114, 329-333.
[Ilias 2011] Ilias, M.; White, S.A.; Young, T.W. Isoleucine 259 and isoleucine 260 residues in Streptococcus gordonii soluble inorganic pyrophosphatase play an important role in enzyme activity (2011), J. Biosci. Bioeng., 112, 8-13.
[Dong 2011] Dong, Q.L.; Liu, D.D.; An, X.H.; Hu, D.G.; Yao, Y.X.; Hao, Y.J. MdVHP1 encodes an apple vacuolar H(+)-PPase and enhances stress tolerance in transgenic apple callus and tomato (2011), J. Plant Physiol., 168, 2124-2133.
[Zhang 2011] Zhang, J.; Li, J.; Wang, X.; Chen, J. OVP1, a vacuolar H+-translocating inorganic pyrophosphatase (V-PPase), overexpression improved rice cold tolerance (2011), Plant Physiol. Biochem., 49, 33-38.
[Li 2013] Li, L.; Liu, Y.; Wan, Y.; Li, Y.; Chen, X.; Zhao, W.; Wang, P.G. Efficient enzymatic synthesis of guanosine 5'-diphosphate-sugars and derivatives (2013), Org. Lett., 15, 5528-5530.
[Hughes 2012] Hughes, R.C.; Coates, L.; Blakeley, M.P.; Tomanicek, S.J.; Langan, P.; Kovalevsky, A.Y.; Garcia-Ruiz, J.M.; Ng, J.D. Inorganic pyrophosphatase crystals from Thermococcus thioreducens for X-ray and neutron diffraction (2012), Acta Crystallogr. Sect. F, 68, 1482-1487.
[Grzechowiak 2013] Grzechowiak, M.; Sikorski, M.; Jaskolski, M. Inorganic pyrophosphatase (PPase) from a higher plant (2013), Biotechnologia, 94, 35-37.
[Yan 2013] Yan, X.; Dong, Q.; Zheng, M.; Yang, Z. Characterization of a family I-liked alkaline-resistant inorganic pyrophosphatase from the hyperthermophilic archaeon Pyrococcus furiosus for rapid determination of sugar nucleotidyltransferase at high temperature (2013), J. Mol. Catal. B, 98, 15-20.
[Gajadeera 2015] Gajadeera, C.S.; Zhang, X.; Wei, Y.; Tsodikov, O.V. Structure of inorganic pyrophosphatase from Staphylococcus aureus reveals conformational flexibility of the active site (2015), J. Struct. Biol., 189, 81-86.
[Ginting 2014a] Ginting, E.L.; Iwasaki, S.; Maeganeku, C.; Motoshima, H.; Watanabe, K. Expression, purification, and characterization of cold-adapted inorganic pyrophosphatase from psychrophilic Shewanella sp. AS-11 (2014), Prep. Biochem. Biotechnol., 44, 480-492.
[Ginting 2014b] Ginting, E.L.; Maeganeku, C.; Motoshima, H.; Watanabe, K. Spectroscopic analyses of manganese ions effects on the conformational changes of inorganic pyrophosphatase from psychrophilic Shewanella sp. AS-11 (2014), Protein J., 33, 11-17.
[Perez-Castineira 2001] Perez-Castineira, J.; Lopez-Marques, R.; Losada, M.; Serrano, A. A thermostable K+-stimulated vacuolar-type pyrophosphatase from the hyperthermophilic bacterium Thermotoga maritima (2001), FEBS Lett., 496, 6-11 .
[Pang 2016] Pang, A.H.; Garzan, A.; Larsen, M.J.; McQuade, T.J.; Garneau-Tsodikova, S.; Tsodikov, O.V. Discovery of allosteric and selective inhibitors of inorganic pyrophosphatase from Mycobacterium tuberculosis (2016), ACS Chem. Biol., 11, 3084-3092 .
[McMillan 2016] McMillan, L.J.; Hepowit, N.L.; Maupin-Furlow, J.A. Archaeal inorganic pyrophosphatase displays robust activity under high-salt conditions and in organic solvents (2016), Appl. Environ. Microbiol., 82, 538-548 .
[Anashkin 2019] Anashkin, V.A.; Orlov, V.N.; Lahti, R.; Baykov, A.A. An arginine residue involved in allosteric regulation of cystathionine beta-synthase (CBS) domain-containing pyrophosphatase (2019), Arch. Biochem. Biophys., 662, 40-48 .
[Mirra 2019] Mirra, B.; Carvalho, K.; Curitiba, B.; Ribeiro, L.; Moraes, J.; da Silva, J.R.; Costa, E.P.; da Fonseca, R.N.; Campos, E. Inorganic pyrophosphatase from the red flour beetle (Tribolium castaneum) modulates mitochondrial polyphosphate metabolism (2019), Arch. Insect Biochem. Physiol., 102, e21606 .
[Anashkin 2016] Anashkin, V.A.; Salminen, A.; Vorobjeva, N.N.; Lahti, R.; Baykov, A.A. An asparagine residue mediates intramolecular communication in nucleotide-regulated pyrophosphatase (2016), Biochem. J., 473, 2097-2107 .
[Grzechowiak 2019] Grzechowiak, M.; Ruszkowski, M.; Sliwiak, J.; Szpotkowski, K.; Sikorski, M.; Jaskolski, M. Crystal structures of plant inorganic pyrophosphatase, an enzyme with a moonlighting autoproteolytic activity (2019), Biochem. J., 476, 2297-2319 .
[Baykov 2017] Baykov, A.A.; Anashkin, V.A.; Salminen, A.; Lahti, R. Inorganic pyrophosphatases of family II - two decades after their discovery (2017), FEBS Lett., 591, 3225-3234 .
[Cruz 2018] Cruz, C.S.; Costa, E.P.; Machado, J.A.; Silva, J.N.; Romeiro, N.C.; Moraes, J.; Silva, J.R.; Fonseca, R.N.; Vaz, I.S.; Logullo, C.; Campos, E. A soluble inorganic pyrophosphatase from the cattle tick Rhipicephalus microplus capable of hydrolysing polyphosphates (2018), Insect Mol. Biol., 27, 260-267 .
[Pratt 2015] Pratt, A.C.; Dewage, S.W.; Pang, A.H.; Biswas, T.; Barnard-Britson, S.; Cisneros, G.A.; Tsodikov, O.V. Structural and computational dissection of the catalytic mechanism of the inorganic pyrophosphatase from Mycobacterium tuberculosis (2015), J. Struct. Biol., 192, 76-87 .
[Li 2018] Li, W.; Meng, D.; Gu, Z.; Yang, Q.; Yuan, H.; Li, Y.; Chen, Q.; Yu, J.; Liu, C.; Li, T. Apple S-RNase triggers inhibition of tRNA aminoacylation by interacting with a soluble inorganic pyrophosphatase in growing self-pollen tubes invitro (2018), New Phytol., 218, 579-593 .
[Asaoka 2019] Asaoka, M.; Inoue, S.I.; Gunji, S.; Kinoshita, T.; Maeshima, M.; Tsukaya, H.; Ferjani, A. Excess pyrophosphate within guard cells delays stomatal closure (2019), Plant Cell Physiol., 60, 875-887 .
[He 2017] He, R.; Yu, G.; Han, X.; Han, J.; Li, W.; Wang, B.; Huang, S.; Cheng, X. ThPP1 gene, encodes an inorganic pyrophosphatase in Thellungiella halophila, enhanced the tolerance of the transgenic rice to alkali stress (2017), Plant Cell Rep., 36, 1929-1942 .
[Jamwal 2017] Jamwal, A.; Yogavel, M.; Abdin, M.Z.; Jain, S.K.; Sharma, A. Structural and biochemical characterization of apicomplexan inorganic pyrophosphatases (2017), Sci. Rep., 7, 5255 .